TNFRSF17 (tumor necrosis factor receptor superfamily, member 17)
Signalling relations curated in SPIKE. Organism: Homo sapiens.

- Interacts with: TRAF2 (IP) [PMID 16713569]; TRAF1 (IP) [PMID 16713569]; TNFSF13B (Y2H) [PMID 10801128, 17145710]